# NtrC regulon

Organism: Azotobacter vinelandii AvOP
Source: RegPrecise 3
Regulator type: Transcription factor
Regulation mode: activator (repressor)
Size: 7 genes in 4 operons
Method: comparative genomics reconstruction; positions are relative to the first gene's start codon

Regulated operons:
Operon glnK-amtB
  Site: CGCACGGTTTTCGTGCG at -296 (score 4.9)
  glnK (Avin_47790): Nitrogen regulatory protein P-II
  amtB (Avin_47780): Ammonium transporter
Operon glnA
  Sites: CGCACCAAAATGAAACA at -232 (score 4.1); TGCTCCCTTGTGGCGCG at -100 (score 4.1)
  glnA (Avin_45850): Glutamine synthetase type I (EC 6.3.1.2)
Operon ybdK-PF04168
  Site: TGCATTTTTTTGGTGCG at -298 (score 4.6)
  ybdK (Avin_37690): Carboxylate-amine ligase
  PF04168 (Avin_37680): Conserved hypothetical protein
Operon ntrB-ntrC
  Site: CGCCCTGTTTTGGGGCG at -179 (score 4.2)
  ntrB (Avin_45890): Nitrogen regulation protein NR(II) (EC 2.7.3.-)
  ntrC (Avin_45900): Nitrogen regulation protein NR(I), Fis family

Biological process: Nitrogen assimilation
Effector: Phosphorylated NtrB, signal histidine kinase
Regulator family: Fis
Regulator locus tag: Avin_45900
Regulog: NtrC - Pseudomonadaceae
